EC 5.6.2.1: DNA topoisomerase (BRENDA) (part 12 of 16)
Reaction: ATP-independent breakage of single-stranded DNA, followed by passage and rejoining

Protein in Saccharomyces cerevisiae: studied in [Badaracco 1983, Goto 1984, Reid 1998, Fertala 2000, Daroui 2004, Colley 2004, Di Felice 2005, Di Felice 2008, Lebedeva 2006, van der Merwe 2007, D'Alfonso 2016]; yeast TOP1 null strain, JEL1delta top1, strain BY4741, strain YOL006C-TAP [Lotito 2008]
Reaction and mechanism in Saccharomyces cerevisiae: ATP-independent breakage of single-stranded DNA, followed by passage and rejoining (Identification of proteins that bind nicked DNA intermediates formed in the course of base excision repair (BER) in cell free extracts of Saccharomyces cerevisiae. Using a photocrosslinking technique with photoactivable dNTP analogues to trap proteins that interact with damaged DNA. Top1 has the potential to interfere with base excision repair in vivo) [Lebedeva 2006]
Natural substrates and products in Saccharomyces cerevisiae: H2O2 induces topoisomerase I-mediated DNA damage and cell death. H2O2 promotes the trapping of topoisomerase I on oxidative DNA lesions to form TOP1-DNA cleavage complexes that contribute to H2O2 toxicity [Daroui 2004]; FOB1 affects DNA topoisomerase I in vivo cleavages in the enhancer region of the Saccharomyces cerevisiae ribosomal DNA locus. Binding to DNA of Fob1p itself may be the cause of the DNA topoisomerase I activity in the rDNA enhancer [Di Felice 2005]
Substrates and products in Saccharomyces cerevisiae: Nicked circular DNA -> Large catenated DNA networks (ColE1 DNA; product: which appear to rearrange to multimeric linear structures upon long incubation time) [Badaracco 1983]; Nicked circular DNA -> Large catenated DNA networks (catenation reaction; product: which appear to rearrange to multimeric linear structures upon long incubation time) [Badaracco 1983]; supercoiled DNA -> relaxed closed circular DNA (relaxation; product: enzyme cannot rewind relaxed closed circular DNA) [Badaracco 1983]; supercoiled DNA -> relaxed closed circular DNA (positive and negative supercoiled DNA; product: enzyme cannot rewind relaxed closed circular DNA) [Badaracco 1983]; supercoiled DNA -> relaxed closed circular DNA (ColE1 DNA; product: enzyme cannot rewind relaxed closed circular DNA) [Badaracco 1983]; supercoiled DNA -> relaxed closed circular DNA (relaxation) [Goto 1984, Reid 1998]; wild-type enzyme and mutant enzyme N726H exhibit a distinctively processive mode of plasmid relaxation, mutant enzyme N726D exhibits a distributive mode of plasmid DNA relaxation [Fertala 2000]; (TTA)35 -> ? (trinucleotide repeat (TTA)35 lying in the intergenic region of chromosome XIII of Saccharomyces cerevisiae, between the RPM2 (RNase P mitochondrial 2) and PRE8 genes. This sequence contains the structural elements suitable to be susceptible to DNA topoisomerase I site-specific activity and to assemble nucleosomes. DNA topoisomerase I strongly recognizes the TTA repeats. The (TTA)35 repeat is engaged in a positioned nucleosome in vivo. DNA topoisomerase I efficiently reacts with the TTA repeat, the (TTA)35 sequence, the longest and most stable among the simple repeated sequences in Saccharomyces cerevisiae, is organized in a positioned nucleosome and this can possibly account for its high stability, in fact each nucleosome stores one negative supercoil, thus preventing DNA denaturation and induction of conformational alterations responsible for genetic instability. DNA topoisomerase I in vivo cleaves the (TTA)35 sequence after nucleosome removal, the positioned nucleosome on the (TTA)35 sequence represents a hindrance to the DNA topoisomerase I activity. This last conclusion, based on the glucose/galactose experiments, represents the first formal evidence that DNA topoisomerase I cannot react with nucleosomal DNA) [Di Felice 2008]; the enzyme recruits Sir2p to the rDNA [D'Alfonso 2016]
Metals and ions in Saccharomyces cerevisiae: Na+ (no activity in absence of NaCl or at NaCl concentrations greater than 0.3 M, maximal activity at 0.15 M NaCl) [Badaracco 1983]; Ca2+ (divalent cation is not required. 7-10 mM Ca2+ stimulates 10fold to 20fold) [Goto 1984]; Mg2+ (divalent cation is not required. 7-10 mM Mg2+ stimulates 10fold to 20fold) [Goto 1984]; Mn2+ (25% as effective as Mg2+ in stimulation) [Goto 1984]; KCl (maximal activity of wild-type enzyme at 150 mM, maximal activity of mutant enzyme N726D at 75-100 mM) [Fertala 2000]
Inhibitors (-) in Saccharomyces cerevisiae: Co2+ [Goto 1984]; coumermycin [Goto 1984]; Ethidium bromide [Goto 1984]; no inhibition: oxolinic acid [Goto 1984]; Nalidixic acid (no inhibition) [Goto 1984]; novobiocin [Goto 1984]; study of the action of DNA topoisomerase-targeted drugs [Reid 1998]; camptothecin (inhibition of wild-type enzyme, no inhibition of mutant enzymes N726S and N726S) [Fertala 2000]; camptothecin (this drug inhibits the rejoining reaction of DNAtopoisomerase I thus creating, in the presence of a denaturing agent, single-strand breaks and behaving like a single-strand nuclease. In vivo induction of camptothecin-dependent DNA topoisomerase I cleavage sites. Cells are treated for cleavage-site induction. Three different aliquots are incubated with 50, 100 or 200 microM camptothecin for 2 min at room temperature (25°C)) [Di Felice 2008]; camptothecin (anti cancer drug (CPT)) [van der Merwe 2007]; camptothecin [D'Alfonso 2016]
Localisation in Saccharomyces cerevisiae: nucleus [Goto 1984]
Variants in Saccharomyces cerevisiae: N726D (mutant enzyme is resistant to camptothecin, no appreciable decrease in catalytic activity, exhibits a distributive mode of plasmid DNA relaxation compared to a progressive mode of the wild-type enzyme. Activity of the mutant enzyme is optimal at 75-100 mM KCl, compared to 150 mM KCl for the wild-type enzyme) [Fertala 2000]; N726S (mutant enzyme is resistant to camptothecin) [Fertala 2000]; Y727F (inactive mutant enzyme) [Fertala 2000]; N726D (self-poisoning phenotype, reduced rate of DNA religation relative to wild-type enzyme, affinity for DNA is reduced about 2.5fold relative to that observed for wild-type Top1p at 50 or 75 mM KCl) [Colley 2004]; N726F (specific activity is about 5fold lower than that of wild-type enzyme, self-poisoning phenotype, mutation enhances the kinetics of DNA cleavage) [Colley 2004]; N726H (self-poisoning phenotype, specific activity is about 5fold lower than that of wild-type enzyme, binding of DNA increases from 2.5fold at 50 mM KCl to 4fold at 100 mM KCl, 10fold increase in DNA cleavage activity) [Colley 2004]; N726K (camptothecin resistance of cells expressing the mutant enzyme) [Colley 2004]; N726Q (camptothecin resistance of cells expressing the mutant enzyme) [Colley 2004]; N726Y (mutation enhances the kinetics of DNA cleavage) [Colley 2004]; T722A (self-poisoning phenotype, reduced rate of DNA religation relative to wild-type enzyme, specific activity of the mutant enzyme is slightly decreased, however protein binding of DNA and rates of enzyme-catalyzed) [Colley 2004]; T722A/N726H (specific activity is about 5fold lower than that of wild-type enzyme, N726H mutation potentiates the cytotoxic activity of T722A, increase in DNA cleavage activity) [Colley 2004]; G721D (Single amino acid substitutions of yeast Gly721 alters Top1p sensitivity to camptothecin) [van der Merwe 2007]; G721E (Single amino acid substitutions of yeast Gly721 alters Top1p sensitivity to camptothecin) [van der Merwe 2007]; G721F (Single amino acid substitutions of yeast Gly721 alters Top1p sensitivity to camptothecin) [van der Merwe 2007]; G721L (Single amino acid substitutions of yeast Gly721 alters Top1p sensitivity to camptothecin) [van der Merwe 2007]; G721N (Single amino acid substitutions of yeast Gly721 alters Top1p sensitivity to camptothecin) [van der Merwe 2007]; G721Q (Single amino acid substitutions of yeast Gly721 alters Top1p sensitivity to camptothecin) [van der Merwe 2007]; G721V (Single amino acid substitutions of yeast Gly721 alters Top1p sensitivity to camptothecin) [van der Merwe 2007]
Variants in Saccharomyces cerevisiae: L720E (Single amino acid substitutions of Leu720 alters Top1p sensitivity to camptothecin) [van der Merwe 2007]; L720Q (Single amino acid substitutions of Leu720 alters Top1p sensitivity to camptothecin) [van der Merwe 2007]; Y727F (inactive Top1p mutant) [Lotito 2008]; Y727F (catalytically inactive) [D'Alfonso 2016]
Subunits in Saccharomyces cerevisiae: x * 76000, SDS-PAGE [Badaracco 1983]; monomer (1 * 90000, SDS-PAGE) [Goto 1984]
Molecular weight in Saccharomyces cerevisiae: 76000 Da (sucrose density gradient centrifugation) [Badaracco 1983]; 90000 Da (1 * 90000, SDS-PAGE) [Goto 1984]; 98000 Da (gel filtration) [Goto 1984]
pH optimum in Saccharomyces cerevisiae: 7.5-8.5 [Badaracco 1983]
pH stability in Saccharomyces cerevisiae: 5 (most stable at) [Badaracco 1983]
Thermal stability in Saccharomyces cerevisiae: 44 °C (50% loss of activity after 8 min, complete inactivation after 40 min) [Badaracco 1983]
Storage in Saccharomyces cerevisiae: -20°C, stable for at least 2 years [Badaracco 1983]
Names used in Saccharomyces cerevisiae: Top1p [Colley 2004, van der Merwe 2007, Lotito 2008, D'Alfonso 2016]; DNA topoisomerase I [Di Felice 2008, Lebedeva 2006, Lotito 2008, D'Alfonso 2016]; Top1 [Lebedeva 2006, Lotito 2008, D'Alfonso 2016]; yeast DNA topoisomerase I [Lebedeva 2006]; yeastTop1 [Lebedeva 2006]; DNA topoisomerase 1 [van der Merwe 2007]; DNA topoisomerase I-B [Lotito 2008]

Protein in Mus musculus: studied in [Ishii 1983, Gellert 1981, Ikegami 1990, Deady 1997, Plaschkes 2005, Goswami 2008, Zehorai 2008]; Top1 (Q04750) [Yang 2009]; male mice [Kurtzberg 2011]
Natural substrates and products in Mus musculus: enzyme controls the topological state of DNA [Gellert 1981]
Substrates and products in Mus musculus: supercoiled DNA -> relaxed closed circular DNA (relaxation) [Ishii 1983, Gellert 1981, Ikegami 1990, Deady 1997]; supercoiled DNA -> relaxed closed circular DNA (positive and negative supercoiled DNA) [Gellert 1981]
Metals and ions in Mus musculus: Mg2+ (active in absence of Mg2+) [Gellert 1981]; Ca2+ (inhibitory effect of glutamate is mediated by Ca2+) [Zehorai 2008]
Inhibitors (-) in Mus musculus: heparin [Ishii 1983]; Topostin B-553 (interacts primarily with the enzyme and not with the substrate DNA) [Ikegami 1990]; Topostin B-567 (interacts primarily with the enzyme and not with the substrate DNA) [Ikegami 1990]; N-[2-(Dimethylamino)ethyl]carboxamide derivatives of fused tetracyclic quinolines and quinoxalines [Deady 1997]; glutathione S-transferase-Par-4 [Goswami 2008]; Par-4 (tumor suppressor protein, prostate apoptosis response-4, binds to TOP1, via its leucine zipper domain, and prevents TOP1 interaction with the DNA) [Goswami 2008]; Par-4-GFP [Goswami 2008]; gamma-aminobutyric acid (GABA, regulates the activity of topo I in mouse cerebellum sections, slightly and transiently inhibits topo I activity) [Zehorai 2008]; glutamate (regulates the activity of topo I in mouse cerebellum sections. Exhibits a significant time-dependent inhibition of topo I activity but no effect of the enzyme protein level) [Zehorai 2008]; PARP inhibitors prevent the glutamate, but not GABA, induced decrease in topo I activity [Zehorai 2008]; topotecan [Zehorai 2008, Kurtzberg 2011]; (S)-camptothecin [Kurtzberg 2011]; 8,9-dimethoxy-5-(2-N,N-dimethylaminoethyl)-2,3-methylenedioxy-5H-dibenzo[c,h][1,6]naphthyridin-6-one (i.e. ARC-111) [Kurtzberg 2011]; 8,9-dimethoxy-5-(2-N-methylaminoethyl)-2,3-methylenedioxy-5H-dibenzo[c,h][1,6]naphthyridin-6-one (i.e. Genz-644282) [Kurtzberg 2011]; topoisomerase I inhibitors act as anticancer drugs, overview. Bone marrow colony-forming unit, CFU, granulocyte macrophage CFU, and tumor cell CFU activity of topoisomerase I inhibitors, overview. CFU are bipotent hemopoietic stem cells. Human bone marrow colony-forming unit is more sensitive to the Top1 inhibitors than is mouse bone marrow colony-forming unit [Kurtzberg 2011]; SN-38 [Kurtzberg 2011]
Localisation in Mus musculus: nucleus (associated with chromatin) [Gellert 1981]; cytoplasm [Zehorai 2008]; nucleus [Zehorai 2008, Kurtzberg 2011]
Source tissue in Mus musculus: FM3A cell [Ishii 1983]; embryo [Gellert 1981]; Ehrlich ascites carcinoma cell [Ikegami 1990]; central nervous system (level of topo I increases from birth to maturity and decreases, more significantly in males, with senescence) [Plaschkes 2005]; cerebellum [Plaschkes 2005]; corpus striatum [Plaschkes 2005]; hippocampus (low) [Plaschkes 2005]; hypothalamus (low) [Plaschkes 2005]; visual cortex [Plaschkes 2005]; NIH-3T3 cell (mouse embryonic fibroblast cell line) [Yang 2009]; NIH-3T3 cell (mouse immortalized fibroblasts) [Goswami 2008]; cerebellum (various regions of mouse brain) [Zehorai 2008]; bone marrow cell [Kurtzberg 2011]; hematopoietic stem cell (bipotent hemopoietic stem cells) [Kurtzberg 2011]
Variants in Mus musculus: preparation of several mutant mTopoI promoters, including wild type and E1, E2, Dbox, E1/Dbox, E1/E2, and E1/E2/Dbox mutant types, and measurement of bioluminescence using a real-time monitoring assay [Yang 2009]
Subunits in Mus musculus: monomer (1 * 98000, enzyme form p98, SDS-PAGE. The two enzyme form P98 and p102 are structurally related) [Ishii 1983]; monomer (1 * 102000, enzyme form p102, SDS-PAGE. The two enzyme forms P98 and p102 are structurally related) [Ishii 1983]; monomer [Gellert 1981]
Molecular weight in Mus musculus: 98000 Da (1 * 98000, enzyme form p98, SDS-PAGE. The two enzyme form P98 and p102 are structurally related) [Ishii 1983]; 102000 Da (1 * 102000, enzyme form p102, SDS-PAGE. The two enzyme forms P98 and p102 are structurally related) [Ishii 1983]
Application in Mus musculus: medicine (TopoI is very important for the antitumor efficacy of many drugs, through the regulating the circadian clock genes and cell cycle control genes) [Yang 2009]
Names used in Mus musculus: mTopoI [Yang 2009]; topoI [Yang 2009]; Topoisomerase I [Yang 2009, Zehorai 2008, Kurtzberg 2011]; Top1 [Goswami 2008, Kurtzberg 2011]; topoisomerase 1 [Goswami 2008]; Topo I [Zehorai 2008]

Protein in Bos taurus: calf [Lazarus 1987, Gellert 1981, Markauskas 1991, Nabiev 1994, Senarisoy 2013]; studied in [Argaman 2003]; OPG111 (P68698) [Oksuzoglu 2008]
Natural substrates and products in Bos taurus: enzyme controls the topological state of DNA [Gellert 1981]
Substrates and products in Bos taurus: supercoiled DNA -> relaxed closed circular DNA (relaxation) [Lazarus 1987, Gellert 1981, Markauskas 1991, Nabiev 1994]; supercoiled DNA -> relaxed closed circular DNA (positive and negative supercoiled DNA) [Gellert 1981]; supercoiled DNA -> ? (the enzyme relaxes supercoiled DNA starting from a certain point in the DNA molecules and proceeds in one direction towards one of the edges of the DNA molecule. The relaxation of the supercoiled DNA is subsequently followed by a knotting event) [Argaman 2003]; DNA relaxation using supercoiled plasmid DNA pBR322 or pRYG [Senarisoy 2013]
Metals and ions in Bos taurus: Ca2+ (stimulates equally effective as Mg2+) [Lazarus 1987]; K+ (stimulates, optimal activity at 120 mM) [Lazarus 1987]; Mg2+ (no absolute requirement for divalent cation. 10 mM Mg2+ stimulates 5fold to 10fold) [Lazarus 1987]; NH4+ (stimulates) [Lazarus 1987]; Mg2+ (active in absence of Mg2+) [Gellert 1981]; Mg2+ (required) [Senarisoy 2013]
Activators (+) in Bos taurus: spermidine [Senarisoy 2013]
Inhibitors (-) in Bos taurus: ATP (physiological concentration) [Lazarus 1987]; NEM [Lazarus 1987]; novobiocin [Lazarus 1987]; intoplicine (molecular interactions with DNA and topoisomerases and in ternary complexes, binding modes and biological effects of intoplicine derivatives) [Nabiev 1994]; camptothecin (in presence of the inhibitor, enzyme-supercoiled DNA complexes in which the enzyme is locked inside a relaxed region of the supercoiled DNA molecule are observed) [Argaman 2003]; tyrophostin AG-1387 (the inhibitor alters the DNA relaxation process producing unique shapes of DNA molecules) [Argaman 2003]; 2-(4-chlorobenzyl)benzoxazole [Oksuzoglu 2008]; 2-phenoxymethylbenzimidazole [Oksuzoglu 2008]; 5-amino-2-(4-amino-2-bromophenyl)benzoxazole [Oksuzoglu 2008]; 5-amino-2-(4-fluorophenyl)benzoxazole [Oksuzoglu 2008]; 5-amino-2-phenylbenzoxazole [Oksuzoglu 2008]; 5-nitro-2-phenoxymethyl-benzimidazole [Oksuzoglu 2008]; camptothecin [Oksuzoglu 2008, Senarisoy 2013]; 2,2'-bis(8-formyl-1,6,7-trihydroxy-5-isopropyl-3-methylnaphthalene) (i.e. gossypol, belongs to the class II compounds which interfere with the catalytic function of topoisomerases without generating strand breaks) [Senarisoy 2013]
IC50 in Bos taurus: 0.0141 mM for 2-phenoxymethylbenzimidazole [Oksuzoglu 2008]; 0.1323 mM for 5-amino-2-(4-fluorophenyl)benzoxazole [Oksuzoglu 2008]; 0.1341 mM for 5-amino-2-(4-amino-2-bromophenyl)benzoxazole [Oksuzoglu 2008]; 0.248 mM for 5-nitro-2-phenoxymethyl-benzimidazole [Oksuzoglu 2008]; 0.4435 mM for 2-(4-chlorobenzyl)benzoxazole [Oksuzoglu 2008]; 0.495 mM for 5-amino-2-phenylbenzoxazole [Oksuzoglu 2008]; 0.526 mM for camptothecin [Oksuzoglu 2008]
Localisation in Bos taurus: mitochondrion (membrane-associated) [Lazarus 1987]; nucleus (associated with chromatin) [Gellert 1981]
Source tissue in Bos taurus: thymus [Lazarus 1987, Gellert 1981, Markauskas 1991, Nabiev 1994, Oksuzoglu 2008]; thymus (commercial preparation) [Senarisoy 2013]
Molecular weight in Bos taurus: 64000 Da (gel filtration, glycerol density gradient centrifugation, monomeric form exists at low ionic strength) [Lazarus 1987]; 145000 Da (gel filtration, glycerol density gradient centrifugation, weakly associated dimer exists at high ionic strength) [Lazarus 1987]
pH optimum in Bos taurus: 7 [Lazarus 1987]; 8 (assay at) [Senarisoy 2013]
pH range in Bos taurus: 5-8 (pH 5: 25% of maximal activity, pH 6: about 50% of maximal activity, pH 8: about 50% of maximal activity) [Lazarus 1987]
Temperature optimum in Bos taurus: 30 °C [Lazarus 1987]; 37 °C (assay at) [Senarisoy 2013]
Thermal stability in Bos taurus: 45 °C (10 min, in absence of DNA, quickly inactivated) [Lazarus 1987]
Storage in Bos taurus: -20°C, 0.3 M KCl, 40 mM Tris-HCl, pH 7.5, 50% glycerol, stable for almost 1 year [Lazarus 1987]
Purification in Bos taurus: use of immobilized triazine dyes in purification [Markauskas 1991]
Names used in Bos taurus: topo IB [Argaman 2003]; DNA topoisomerase I [Oksuzoglu 2008]; Topoisomerase I [Senarisoy 2013]; type I topoisomerase [Senarisoy 2013]

Protein in Yersinia pestis: studied in [Cheng 2005, Sorokin 2008, Narula 2011]; Q7CIL8 [Cheng 2009]
Substrates and products in Yersinia pestis: the strictly conserved arginine residue proximal to the active site tyrosine of type IA topoisomerases is required for the relaxation of supercoiled DNA. DNA cleavage can still take place in the absence of Arg237 function if Mg2+ is present to enhance the interaction of the enzyme with the scissile phosphate, but DNA rejoining is inhibited in the absence of this conserved arginine, resulting in accumulation of the cleaved covalent intermediate and loss of relaxation activity. In addition to the divalent metal ions, the side chain of this arginine residue is required for the precise positioning of the phosphotyrosine linkage for nucleophilic attack by the 3'-OH end to result in DNA rejoining [Narula 2011]
Metals and ions in Yersinia pestis: Mg2+ [Cheng 2009, Sorokin 2008]; Mg2+ (wild-type YpTOP1 does not require Mg2+ for DNA cleavage, but R327 mutants do) [Narula 2011]
Localisation in Yersinia pestis: nucleus [Narula 2011]
Variants in Yersinia pestis: A383P (mutant enzyme has wild-type levels of relaxation and cleavage activity) [Cheng 2005]; G116S (mutant enzyme shows more than 400fold loss of relaxation activity) [Cheng 2005]; G122S (mutant enzyme shows more than 400fold loss of relaxation activity) [Cheng 2005]; M326V (mutant enzyme has wild-type levels of relaxation and cleavage activity) [Cheng 2005]; C737Y (site-directed mutagenesis) [Cheng 2009]; D116N/W866L (site-directed mutagenesis) [Cheng 2009]; D117N (site-directed mutagenesis) [Cheng 2009]; D117N/C608G (site-directed mutagenesis) [Cheng 2009]; D117N/C668F (site-directed mutagenesis) [Cheng 2009]; D117N/C737Y (site-directed mutagenesis) [Cheng 2009]; D119N (site-directed mutagenesis) [Cheng 2009]; D80N/G94S/D117N (YpTOP39 has D80N, G94S, and D117N mutations) [Cheng 2009]; E121Q (site-directed mutagenesis) [Cheng 2009]; G122S (site-directed mutagenesis) [Cheng 2009]; M326D (substitution mutant) [Sorokin 2008]; M326E (substitution mutant) [Sorokin 2008]; M326K (substitution mutant) [Sorokin 2008]; M326P (substitution mutant) [Sorokin 2008]; M326R (overexpression of the M326R mutant YTOP resulted in 4 log loss of viability) [Sorokin 2008]; M326S (substitution mutant) [Sorokin 2008]; M326T (substitution mutant) [Sorokin 2008]; R327F (site-directed mutagenesis, the mutation leads to the SOS response and has a strong cell killing effect when the mutant is overexpressed in Escherichia coli and induced with 0.2% arabinose, the mutant shows reduced DNA cleavage and requirement for Mg2+) [Narula 2011]; R327I (site-directed mutagenesis, the mutation leads to the SOS response and has a strong cell killing effect when the mutant is overexpressed in Escherichia coli and induced with 0.2% arabinose, the mutant shows reduced DNA cleavage and requirement for Mg2+) [Narula 2011]; R327L (site-directed mutagenesis, the mutation leads to the SOS response and has a strong cell killing effect when the mutant is overexpressed in Escherichia coli and induced with 0.2% arabinose, the mutant shows reduced DNA cleavage and requirement for Mg2+) [Narula 2011]; R327S (naturally occuring mutation identified in the AW3-75 mutant, the mutation leads to the SOS response and has a cell killing effect when the mutant is overexpressed in Escherichia coli and induced with 0.2% arabinose) [Narula 2011]; R327S (site-directed mutagenesis, the mutant does not show a phenotype) [Narula 2011]; R327W (site-directed mutagenesis, the mutation leads to the SOS response and has a strong cell killing effect when the mutant is overexpressed in Escherichia coli and induced with 0.2% arabinose, the mutant shows reduced DNA cleavage and requirement for Mg2+) [Narula 2011]
Variants in Yersinia pestis: T265M (site-directed mutagenesis, the mutant does not show a phenotype) [Narula 2011]; V559I (site-directed mutagenesis, the mutant does not show a phenotype) [Narula 2011]
pH optimum in Yersinia pestis: 8 (assay at) [Narula 2011]
Temperature optimum in Yersinia pestis: 37 °C (assay at) [Narula 2011]
Cloning in Yersinia pestis: expression of mutant enzymes in Escherichia coli [Cheng 2005]; expressed in Escherichia coli. High-copy-number plasmid expressing YpTOP-D117N can not be maintained in Escherichia coli without a second-site mutation [Cheng 2009]; expression in Escherichia coli [Sorokin 2008]; expression of His-tagged Yersinia pestis topoisomerase I mutants, under the control of the BAD promoter in plasmid pYTOP, in Escherichia coli strain JD5 and purification by nickel affinity chromatography leading to a lethal phenotype of the Escherichia coli cells, overview [Narula 2011]
Purification in Yersinia pestis: recombinant Yersinia pestis topoisomerase I proteins with the C-terminus hexahistidine tag are purified using the ProPur IMAC Midi spin column [Sorokin 2008]; recombinant His-tagged topoisomerase I mutants from Escherichia coli strain JD5 and purification by nickel affinity chromatography [Narula 2011]
Names used in Yersinia pestis: YTOP [Cheng 2005, Sorokin 2008]; Topoisomerase I [Cheng 2009, Sorokin 2008, Narula 2011]; YpTOP [Cheng 2009]; type IA topoisomerase [Narula 2011]

Protein in Leishmania sp.: studied in [Bosedasgupta 2008]
Inhibitors (-) in Leishmania sp.: camptothecin (camptothecin sensitivity fold reduced compared with L/S) [Bosedasgupta 2008]
Variants in Leishmania sp.: D261A LdTOPIS (Site-directed mutagenesis studies identify Lys455 of LdTOPIL and Asp261 of LdTOPIS as two residues involved in subunit interaction. The reconstituted mutant enzymes LdTOPILK436A/S, LdTOPILN441A/S, L/LdTOPISK249A and L/LdTOPISN256A do not show any appreciable change in the relaxation pattern compared with the wild-type enzyme L/S. Reconstitution of L with LdTOPISD261A (SD261A) causes a 15fold decrease in the relaxation activity compared with L/S) [Bosedasgupta 2008]; GST-LdTOPIS delta 1-201 (Generated N-and C-terminal-truncated deletion constructs of of L and S subunit. The heterodimerization between the two fragments is weak and therefore co-purified fragments show reduced DNA binding, cleavage and relaxation properties compared with the wild type enzyme) [Bosedasgupta 2008]; GST-LdTOPIS delta 1-210 (constitute the minimal interacting fragment. Generated N-and C-terminal-truncated deletion constructs of of L and S subunit. The heterodimerization between the two fragments is weak and therefore co-purified fragments show reduced DNA binding, cleavage and relaxation properties compared with the wild type enzyme) [Bosedasgupta 2008]; GST-LdTOPIS delta 1-210/delta 255-262 (Generated N-and C-terminal-truncated deletion constructs of of L and S subunit. The heterodimerization between the two fragments is weak and therefore co-purified fragments show reduced DNA binding, cleavage and relaxation properties compared with the wild type enzyme) [Bosedasgupta 2008]; GST-LdTOPIS delta 1-215 (Generated N-and C-terminal-truncated deletion constructs of of L and S subunit. The heterodimerization between the two fragments is weak and therefore co-purified fragments show reduced DNA binding, cleavage and relaxation properties compared with the wild type enzyme) [Bosedasgupta 2008]; GST-LdTOPIS delta 1-80 (Generated N-and C-terminal-truncated deletion constructs of of L and S subunit. The heterodimerization between the two fragments is weak and therefore co-purified fragments show reduced DNA binding, cleavage and relaxation properties compared with the wild type enzyme) [Bosedasgupta 2008]; GST-LdTOPIS delta 245-262 (Generated N-and C-terminal-truncated deletion constructs of of L and S subunit. The heterodimerization between the two fragments is weak and therefore co-purified fragments show reduced DNA binding, cleavage and relaxation properties compared with the wild type enzyme) [Bosedasgupta 2008]; GST-LdTOPIS delta 255-262 (Generated N-and C-terminal-truncated deletion constructs of of L and S subunit. The heterodimerization between the two fragments is weak and therefore co-purified fragments show reduced DNA binding, cleavage and relaxation properties compared with the wild type enzyme) [Bosedasgupta 2008]
Variants in Leishmania sp.: K243A LdTOPIS (Site-directed mutagenesis studies identify Lys455 of LdTOPIL and Asp261 of LdTOPIS as two residues involved in subunit interaction. The reconstituted mutant enzymes LdTOPILK436A/S, LdTOPILN441A/S, L/LdTOPISK249A and L/LdTOPISN256A do not show any appreciable change in the relaxation pattern compared with the wild-type enzyme L/S. Reconstitution of L with LdTOPISD261A (SD261A) causes a 15fold decrease in the relaxation activity compared with L/S) [Bosedasgupta 2008]; K436A LdTOPIL (Site-directed mutagenesis studies identify Lys455 of LdTOPIL and Asp261 of LdTOPIS as two residues involved in subunit interaction. The reconstituted mutant enzymes LdTOPILK436A/S, LdTOPILN441A/S, L/LdTOPISK249A and L/LdTOPISN256A do not show any appreciable change in the relaxation pattern compared with the wild-type enzyme L/S. Reconstitution of L with LdTOPISD261A (SD261A) causes a 15fold decrease in the relaxation activity compared with L/S) [Bosedasgupta 2008]; K455A LdTOPIL (Site-directed mutagenesis studies identify Lys455 of LdTOPIL and Asp261 of LdTOPIS as two residues involved in subunit interaction. The reconstituted mutant enzymes LdTOPILK436A/S, LdTOPILN441A/S, L/LdTOPISK249A and L/LdTOPISN256A do not show any appreciable change in the relaxation pattern compared with the wild-type enzyme L/S. Reconstitution of L with LdTOPISD261A (SD261A) causes a 15fold decrease in the relaxation activity compared with L/S) [Bosedasgupta 2008]; LdTOPIL delta 1-39 (Generated N-and C-terminal-truncated deletion constructs of of L and S subunit. The heterodimerization between the two fragments is weak and therefore co-purified fragments show reduced DNA binding, cleavage and relaxation properties compared with the wild type enzyme) [Bosedasgupta 2008]; LdTOPIL delta 1-39/delta457-635 (constitute the minimal interacting fragment. Generated N-and C-terminal-truncated deletion constructs of of L and S subunit. The heterodimerization between the two fragments is weak and therefore co-purified fragments show reduced DNA binding, cleavage and relaxation properties compared with the wild type enzyme) [Bosedasgupta 2008]; LdTOPIL delta 1-99 (Generated N-and C-terminal-truncated deletion constructs of of L and S subunit. The heterodimerization between the two fragments is weak and therefore co-purified fragments show reduced DNA binding, cleavage and relaxation properties compared with the wild type enzyme) [Bosedasgupta 2008]; LdTOPIL delta 436-635 (Generated N-and C-terminal-truncated deletion constructs of of L and S subunit. The heterodimerization between the two fragments is weak and therefore co-purified fragments show reduced DNA binding, cleavage and relaxation properties compared with the wild type enzyme) [Bosedasgupta 2008]

References:
[Badaracco 1983] Badaracco, G.; Plevani, P.; Ruyechan, W.T.; Chang, L.M.S. Purification and characterization of yeast topoisomerase I (1983), J. Biol. Chem., 258, 2022-2026.
[Ishii 1983] Ishii, K.; Hasegawa, T.; Fujisawa, K.; Andoh, T. Rapid purification and characterization of DNA topoisomerase I from cultured mouse mammary carcinoma FM3A cells (1983), J. Biol. Chem., 258, 12728-12732.
[Lazarus 1987] Lazarus, G.M.; Henrich, J.P.; Kelly, W.G.; Schmitz, S.A.; Castora, F.J. Purification and characterization of a type I DNA topoisomerase from calf thymus mitochondria (1987), Biochemistry, 26, 6195-6203.
[Goto 1984] Goto, T.; Laipis, P.; Wang, J.C. The purification and characterization of DNA topoisomerases I and II of the yeast Saccharomyces cerevisiae (1984), J. Biol. Chem., 259, 10422-10429.
[Gellert 1981] Gellert, M. DNA topoisomerases (1981), Annu. Rev. Biochem., 50, 879-910.
[Ikegami 1990] Ikegami, Y.; Takeuchi, N.; Hanada, M.; Hasegawa, Y.; Ishi, K.; Andoh, T.; Sato, T.; Suzuki, K.; Yamaguchi, H.; Miyazaki, S.; Nagai, K.; Watanabe, S.; Saito, T. Topostin, a novel inhibitor of mammalian DNA topoisomerase I from Flexibacter topostinus sp. nov.. II. Purification and some properties of topostin (1990), J. Antibiot., 43, 158-162.
[Markauskas 1991] Markauskas, A.; Tiknius, V.; Marcisauskas, R. Use of immobilized triazine dyes in the purification of DNA topoisomerase I (Topo I) and terminal deoxynucleotidyl transferase (TdT) from calf thymus (1991), J. Chromatogr., 539, 525-529.
[Nabiev 1994] Nabiev, I.; Chourpa, I.; Riou, J.F.; Nguyen, C.H.; Lavelle, F.; Manfait, M. Molecular interactions of DNA-topoisomerase I and II inhibitor with DNA and topoisomerases and in ternary complexes: binding modes and biological effects for intoplicine derivatives (1994), Biochemistry, 33, 9013-9023.
[Reid 1998] Reid, R.J.D.; Benedetti, P.; Bjornsti, M.A. Yeast as a model organism for studying the actions of DNA topoisomerase-targeted drugs (1998), Biochim. Biophys. Acta, 1400, 289-300.
[Deady 1997] Deady, L.W.; Kaye, A.J.; Finlay, G.J.; Baguley, B.C.; Denny, W.A. Synthesis and antitumor properties of N-[2-(dimethylamino)ethyl]carboxamide derivatives of fused tetracyclic quinolines and quinoxalines: a new class of putative topoisomerase inhibitors (1997), J. Med. Chem., 40, 2040-2046.
[Argaman 2003] Argaman, M.; Bendetz-Nezer, S.; Matlis, S.; Segal, S.; Priel, E. Revealing the mode of action of DNA topoisomerase I and its inhibitors by atomic force microscopy (2003), Biochem. Biophys. Res. Commun., 301, 789-797.
[Fertala 2000] Fertala, J.; Vance, J.R.; Pourquier, P.; Pommier, Y.; Bjornsti, M.A. Substitutions of Asn-726 in the active site of yeast DNA topoisomerase I define novel mechanisms of stabilizing the covalent enzyme-DNA intermediate (2000), J. Biol. Chem., 275, 15246-15253.
[Daroui 2004] Daroui, P.; Desai, S.D.; Li, T.K.; Liu, A.A.; Liu, L.F. Hydrogen peroxide induces topoisomerase I-mediated DNA damage and cell death (2004), J. Biol. Chem., 279, 14587-14594.
[Colley 2004] Colley, W.C.; van der Merwe, M.; Vance, J.R.; Burgin, A.B., Jr.; Bjornsti, M.A. Substitution of conserved residues within the active site alters the cleavage religation equilibrium of DNA topoisomerase I (2004), J. Biol. Chem., 279, 54069-54078.
[Cheng 2005] Cheng, B.; Shukla, S.; Vasunilashorn, S.; Mukhopadhyay, S.; Tse-Dinh, Y.C. Bacterial cell killing mediated by topoisomerase I DNA cleavage activity (2005), J. Biol. Chem., 280, 38489-38495.
[Plaschkes 2005] Plaschkes, I.; Silverman, F.W.; Priel, E. DNA topoisomerase I in the mouse central nervous system: Age and sex dependence (2005), J. Comp. Neurol., 493, 357-369.
[Di Felice 2005] Di Felice, F.; Cioci, F.; Camilloni, G. FOB1 affects DNA topoisomerase I in vivo cleavages in the enhancer region of the Saccharomyces cerevisiae ribosomal DNA locus (2005), Nucleic Acids Res., 33, 6327-6337.
[Bosedasgupta 2008] Bosedasgupta, S.; Das, B.B.; Sengupta, S.; Ganguly, A.; Roy, A.; Tripathi, G.; Majumder, H.K. Amino acids 39-456 of large subunit and 210-262 of small subunit constitute the minimal, functionally interacting fragments of the unusual heterodimeric topoisomerase IB of Leishmania (2008), Biochem. J., 409, 481 - 489.
[Di Felice 2008] Di Felice, F.; Chiani, F.; Camilloni, G. Nucleosomes represent a physical barrier for cleavage activity of DNA topoisomerase I in vivo (2008), Biochem. J., 409, 651-656.
[Lebedeva 2006] Lebedeva, N.; Auffret Vander Kemp, P.; Bjornsti, M.A.; Lavrik, O.; Boiteux, S. Trapping of DNA topoisomerase I on nick-containing DNA in cell free extracts of Saccharomyces cerevisiae (2006), DNA Repair, 5, 799-809.
[van der Merwe 2007] van der Merwe, M.; Bjornsti, M.A. Mutation of GLY721 alters DNA topoisomerase I active site architecture and sensitivity to camptothecin (2007), J. Biol. Chem., 283, 3305-3315.
[Yang 2009] Yang, F.; Nakajima, Y.; Kumagai, M.; Ohmiya, Y.; Ikeda, M. The molecular mechanism regulating the autonomous circadian expression of Topoisomerase I in NIH3T3 cells (2009), Biochem. Biophys. Res. Commun., 380, 22-27.
[Goswami 2008] Goswami, A.; Qiu, S.; Dexheimer, T.S.; Ranganathan, P.; Burikhanov, R.; Pommier, Y.; Rangnekar, V.M. Par-4 binds to topoisomerase 1 and attenuates its DNA relaxation activity (2008), Cancer Res., 68, 6190-6198.
[Oksuzoglu 2008] Oksuzoglu, E.; Tekiner-Gulbas, B.; Alper, S.; Temiz-Arpaci, O.; Ertan, T.; Yildiz, I.; Diril, N.; Sener-Aki, E.; Yalcin, I. Some benzoxazoles and benzimidazoles as DNA topoisomerase I and II inhibitors (2008), J. Enzyme Inhib. Med. Chem., 23, 37-42.
[Lotito 2008] Lotito, L.; Russo, A.; Chillemi, G.; Bueno, S.; Cavalieri, D.; Capranico, G. Global transcription regulation by DNA topoisomerase I in exponentially growing Saccharomyces cerevisiae cells: activation of telomere-proximal genes by TOP1 deletion (2008), J. Mol. Biol., 377, 311-322.
[Cheng 2009] Cheng, B.; Annamalai, T.; Sorokin, E.; Abrenica, M.; Aedo, S.; Tse-Dinh, Y.C. Asp-to-Asn substitution at the first position of the DxD TOPRIM motif of recombinant bacterial topoisomerase I is extremely lethal to E. coli (2009), J. Mol. Biol., 385, 558-567.
[Zehorai 2008] Zehorai, E.; Eitan, E.; Hershfinkel, M.; Sekler, I.; Priel, E. Glutamate regulates the activity of topoisomerase I in mouse cerebellum (2008), Mol. Neurobiol., 38, 242-252.
[Sorokin 2008] Sorokin, E.P.; Cheng, B.; Rathi, S.; Aedo, S.J.; Abrenica, M.V.; Tse-Dinh, Y.C. Inhibition of Mg2+ binding and DNA religation by bacterial topoisomerase I via introduction of an additional positive charge into the active site region (2008), Nucleic Acids Res., 36, 4788-4796.
[Kurtzberg 2011] Kurtzberg, L.S.; Roth, S.; Krumbholz, R.; Crawford, J.; Bormann, C.; Dunham, S.; Yao, M.; Rouleau, C.; Bagley, R.G.; Yu, X.J.; Wang, F.; Schmid, S.M.; Lavoie, E.J.; Teicher, B.A. Genz-644282, a novel non-camptothecin topoisomerase I inhibitor for cancer treatment (2011), Clin. Cancer Res., 17, 2777-2787.
[Narula 2011] Narula, G.; Annamalai, T.; Aedo, S.; Cheng, B.; Sorokin, E.; Wong, A.; Tse-Dinh, Y.C. The strictly conserved Arg-321 residue in the active site of Escherichia coli topoisomerase I plays a critical role in DNA rejoining (2011), J. Biol. Chem., 286, 18673-18680.
[Senarisoy 2013] Senarisoy, M.; Canturk, P.; Zencir, S.; Baran, Y.; Topcu, Z. Gossypol interferes with both type I and type II topoisomerase activities without generating strand breaks (2013), Cell Biochem. Biophys., 66, 199-204.
[D'Alfonso 2016] D'Alfonso, A.; Di Felice, F.; Carlini, V.; Wright, C.M.; Hertz, M.I.; Bjornsti, M.A.; Camilloni, G. Molecular mechanism of DNA topoisomerase I-dependent rDNA silencing Sir2p recruitment at ribosomal genes (2016), J. Mol. Biol., 428, 4905-4916 .